Reaction: D-alanine + (Ac)2-L-Lys-D-Ala = (Ac)2-L-Lys-D-Ala-D-Ala + H2O
Mass and charge balanced.

The same reaction in each source database:
- MetaCyc: Nalpha,Nepsilon-diacetyl-lysyl-D-alanyl-D-alanine + H2O <=> Nalpha,Nepsilon-diacetyl-lysyl-D-alanine + D-alanine
- SABIO-RK: H2O + (Ac)2-L-Lys-D-Ala-D-Ala = D-Alanine + (Ac)2-L-Lys-D-Ala
- ModelSEED: H2O + diacetyl-L-lys-D-ala-D-ala = D-Alanine + Nalpha,Nepsilon-diacetyl-lysyl-D-alanine

Names: serine-type D-Ala-D-Ala carboxypeptidase
EC numbers: 3.4.16.4 (serine-type D-Ala-D-Ala carboxypeptidase)
Source identifiers: MetaCyc RXN-19249, SABIO-RK 9639, ModelSEED rxn41270
MetaNetX MNXR133867
